Pathway figure: Model for RPK1 and TOAD2 interactions in controlling root growth
Paper: A Common Pathway of Root Growth Control and Response to CLE Peptides Through Two Receptor Kinases in Arabidopsis. Adriana Racolta, et al. Genetics. 2018 Feb;208(2):687-704. PMC5788531, F11

Caption: Model for RPK1 and TOAD2 interactions in controlling root growth. Diagram shows a proposed model of a regulatory network controlling root meristem growth by TOAD2, RPK1, CLV2, CRN, and other unknown components. Dotted double arrows indicate potential direct interaction, solid double arrows indicate known interactions. Arrows symbolize positive regulation and bars indicate negative regulation. Unknown components could have both positive and negative regulatory roles.
